alpha-L-Rha-(1->2)-alpha-L-Rha-(1->3)-beta-L-Rha-(1->4)-alpha-D-GlcNAc-PP-Und (cpd47207) in ModelSEED biochemistry

formula C81H133NO24P2, charge -2, mass 1566.881; SMILES CC(=O)N[C@H]1[C@@H](OP(=O)([O-])OP(=O)([O-])OC/C=C(/C)CC/C=C(/C)CC/C=C(/C)CC/C=C(/C)CC/C=C(/C)CC/C=C(/C)CC/C=C(/C)CC/C=C(/C)CC/C=C(\C)CC/C=C(\C)CCC=C(C)C)O[C@H](CO)[C@@H](O[C@H]2O[C@@H](C)[C@H](O)[C@@H](O[C@@H]3O[C@@H](C)[C@H](O)[C@@H](O)[C@H]3O[C@@H]3O[C@@H](C)[C@H](O)[C@@H](O)[C@H]3O)[C@H]2O)[C@@H]1O; InChIKey KHKNQNJLAAGKAK-WBXRZXGISA-L

Synonyms: alpha-L-rhamnosyl-(1->2)-alpha-L-rhamnosyl-(1->3)-beta-L-rhamnopyranosyl-(1->4)-N-acetyl-alpha-D-glucosaminyl-diphospho-ditrans,octacis-undecaprenol

MetaCyc CPD-24290

Formed in:
- H+ [outside] + alpha-L-Rha-(1->2)-alpha-L-Rha-(1->3)-beta-L-Rha-(1->4)-alpha-D-GlcNAc-PP-Und [inside] <=> H+ [inside] + alpha-L-Rha-(1->2)-alpha-L-Rha-(1->3)-beta-L-Rha-(1->4)-alpha-D-GlcNAc-PP-Und [outside] (rxn59364)
- dTDP-rhamnose + alpha-L-Rha-(1->3)-beta-L-Rha-(1->4)-alpha-D-GlcNAc-PP-Und <=> H+ + dTDP + alpha-L-Rha-(1->2)-alpha-L-Rha-(1->3)-beta-L-Rha-(1->4)-alpha-D-GlcNAc-PP-Und (rxn60572)
Consumed in:
- dTDP-3-acetamido-3,6-dideoxy-alpha-D-galactopyranose + alpha-L-Rha-(1->2)-alpha-L-Rha-(1->3)-beta-L-Rha-(1->4)-alpha-D-GlcNAc-PP-Und <=> H+ + dTDP + alpha-D-Fuc3NAc-(1->2)-alpha-L-Rha-(1->2)-alpha-L-Rha-(1->3)-beta-L-Rha-(1->4)-alpha-D-GlcNAc-PP-Und (rxn58286)
- 2 alpha-L-Rha-(1->2)-alpha-L-Rha-(1->3)-beta-L-Rha-(1->4)-alpha-D-GlcNAc-PP-Und <=> H+ + Bactoprenyl diphosphate + Escherichia coli serotype O:50 O antigen (rxn60415)